Equation: [glutamine synthetase]-O(4)-(5'-adenylyl)-L-tyrosine + phosphate = [glutamine synthetase]-L-tyrosine + ADP
Left side:
- [glutamine synthetase]-O(4)-(5'-adenylyl)-L-tyrosine: GENERIC:10661; reactive part L-tyrosine-O-adenyl residue (CHEBI:83624)
- phosphate [hydrogenphosphate]: CHEBI:43474; formula HO4P, charge -2; SMILES O=P([O-])([O-])O
Right side:
- [glutamine synthetase]-L-tyrosine: GENERIC:10660; reactive part L-tyrosine residue (CHEBI:46858)
- ADP [ADP(3−)]: CHEBI:456216; formula C10H12N5O10P2, charge -3; SMILES Nc1ncnc2c1ncn2[C@@H]1O[C@H](COP(=O)([O-])OP(=O)([O-])[O-])[C@@H](O)[C@H]1O
Reaction SMILES (left to right): *N[C@@H](CC1=CC=C(OP(=O)([O-])OC[C@H]2O[C@@H](N3/C=N\C4=C(N)N=CN=C43)[C@H](O)[C@@H]2O)C=C1)C(*)=O.O=P([O-])([O-])O>>*N[C@@H](CC1=CC=C(O)C=C1)C(*)=O.NC1=NC=NC2=C1N=CN2[C@@H]1O[C@H](COP(=O)([O-])OP(=O)([O-])[O-])[C@@H](O)[C@H]1O
Status: approved, chemically balanced.

Enzymes curated in Swiss-Prot (136 proteins, 136 organisms):
- Escherichia coli (strain K12): glnE (P30870; experimental; PMID:4934180, PMID:14766310, PMID:4893578, PMID:4920873, PMID:9312015)
- Acinetobacter baylyi (strain ATCC 33305 / BD413 / ADP1): glnE (Q6FEI9; by sequence model)
- Agrobacterium fabrum (strain C58 / ATCC 33970) (Agrobacterium tumefaciens (strain C58)): glnE (Q8UGQ4; by sequence model)
- Alteromonas mediterranea (strain DSM 17117 / CIP 110805 / LMG 28347 / Deep ecotype): glnE (B4RTA0; by sequence model)
- Aromatoleum aromaticum (strain DSM 19018 / LMG 30748 / EbN1) (Azoarcus sp. (strain EbN1)): glnE (Q5P7S1; by sequence model)
- Bartonella henselae (strain ATCC 49882 / DSM 28221 / CCUG 30454 / Houston 1) (Rochalimaea henselae): glnE (Q6G488; by sequence model)
- Bartonella quintana (strain Toulouse) (Rochalimaea quintana): glnE (Q6G0B0; by sequence model)
- Bifidobacterium longum (strain DJO10A): glnE (B3DS62; by sequence model)
- Bifidobacterium longum (strain NCC 2705): glnE (Q8G654; by sequence model)
- Bifidobacterium longum subsp. infantis (strain ATCC 15697 / DSM 20088 / JCM 1222 / NCTC 11817 / S12): glnE (B7GRV5; by sequence model)
- Bordetella bronchiseptica (strain ATCC BAA-588 / NCTC 13252 / RB50) (Alcaligenes bronchisepticus): glnE (Q7WHH4; by sequence model)
- Bordetella parapertussis (strain 12822 / ATCC BAA-587 / NCTC 13253): glnE (Q7W993; by sequence model)
- Bordetella pertussis (strain Tohama I / ATCC BAA-589 / NCTC 13251): glnE (Q7VYQ0; by sequence model)
- Bradyrhizobium diazoefficiens (strain JCM 10833 / BCRC 13528 / IAM 13628 / NBRC 14792 / USDA 110): glnE (Q89QJ5; by sequence model)
- Bradyrhizobium sp. (strain BTAi1 / ATCC BAA-1182): glnE (A5EGB0; by sequence model)
- Bradyrhizobium sp. (strain ORS 278): glnE (A4YRN0; by sequence model)
- Brucella melitensis biotype 1 (strain ATCC 23456 / CCUG 17765 / NCTC 10094 / 16M): glnE (Q8YG35; by sequence model)
- Brucella suis biovar 1 (strain 1330): glnE (Q8G1U0; by sequence model)
- Burkholderia mallei (strain ATCC 23344): glnE (Q62HC7; by sequence model)
- Burkholderia pseudomallei (strain K96243): glnE (Q63R39; by sequence model)
- Caulobacter vibrioides (strain ATCC 19089 / CIP 103742 / CB 15) (Caulobacter crescentus): glnE (Q9A4S7; by sequence model)
- Chromobacterium violaceum (strain ATCC 12472 / DSM 30191 / JCM 1249 / CCUG 213 / NBRC 12614 / NCIMB 9131 / NCTC 9757 / MK): glnE (Q7NW95; by sequence model)
- Citrobacter koseri (strain ATCC BAA-895 / CDC 4225-83 / SGSC4696): glnE (A8APT2; by sequence model)
- Corynebacterium diphtheriae (strain ATCC 700971 / NCTC 13129 / Biotype gravis): glnE (Q6NG61; by sequence model)
- Corynebacterium efficiens (strain DSM 44549 / YS-314 / AJ 12310 / JCM 11189 / NBRC 100395): glnE (Q8FNL8; by sequence model)
- Corynebacterium glutamicum (strain ATCC 13032 / DSM 20300 / JCM 1318 / BCRC 11384 / CCUG 27702 / LMG 3730 / NBRC 12168 / NCIMB 10025 / NRRL B-2784 / 534): glnE (Q79VE2; by sequence model)
- Cutibacterium acnes (strain DSM 16379 / KPA171202) (Propionibacterium acnes): glnE (Q6A9Z4; by sequence model)
- Escherichia coli (strain ATCC 8739 / DSM 1576 / NBRC 3972 / NCIMB 8545 / WDCM 00012 / Crooks): glnE (B1IRR3; by sequence model)
- Escherichia coli (strain K12 / DH10B): glnE (B1XG58; by sequence model)
- Escherichia coli (strain K12 / MC4100 / BW2952): glnE (C4ZQX0; by sequence model)
- Escherichia coli (strain SE11): glnE (B6I424; by sequence model)
- Escherichia coli (strain SMS-3-5 / SECEC): glnE (B1LF44; by sequence model)
- Escherichia coli O127:H6 (strain E2348/69 / EPEC): glnE (B7UIW1; by sequence model)
- Escherichia coli O157:H7: glnE (Q8XBM3; by sequence model)
- Escherichia coli O157:H7 (strain EC4115 / EHEC): glnE (B5YR92; by sequence model)
- Escherichia coli O17:K52:H18 (strain UMN026 / ExPEC): glnE (B7ND41; by sequence model)
- Escherichia coli O45:K1 (strain S88 / ExPEC): glnE (B7MAC9; by sequence model)
- Escherichia coli O6:H1 (strain CFT073 / ATCC 700928 / UPEC): glnE (Q8FDH4; by sequence model)
- Escherichia coli O7:K1 (strain IAI39 / ExPEC): glnE (B7NJR6; by sequence model)
- Escherichia coli O8 (strain IAI1): glnE (B7LZK2; by sequence model)
- Escherichia coli O81 (strain ED1a): glnE (B7N0K2; by sequence model)
- Escherichia coli O9:H4 (strain HS): glnE (A8A4K7; by sequence model)
- Escherichia fergusonii (strain ATCC 35469 / DSM 13698 / CCUG 18766 / IAM 14443 / JCM 21226 / LMG 7866 / NBRC 102419 / NCTC 12128 / CDC 0568-73): glnE (B7LQD0; by sequence model)
- Haemophilus ducreyi (strain 35000HP / ATCC 700724): glnE (Q7VKZ4; by sequence model)
- Haemophilus influenzae (strain ATCC 51907 / DSM 11121 / KW20 / Rd): glnE (P44419; by sequence model)
- Hahella chejuensis (strain KCTC 2396): glnE (Q2SN48; by sequence model)
- Idiomarina loihiensis (strain ATCC BAA-735 / DSM 15497 / L2-TR): glnE (Q5QY18; by sequence model)
- Klebsiella pneumoniae subsp. pneumoniae (strain ATCC 700721 / MGH 78578): glnE (A6TE32; by sequence model)
- Klebsiella variicola (strain 342) (Klebsiella pneumoniae): glnE (B5XU39; by sequence model)
- Leifsonia xyli subsp. xyli (strain CTCB07): glnE (Q6AFH2; by sequence model)
- Mannheimia haemolytica (Pasteurella haemolytica): glnE (Q9FD13; by sequence model)
- Mannheimia succiniciproducens (strain KCTC 0769BP / MBEL55E): glnE (Q65T25; by sequence model)
- Mesorhizobium japonicum (strain LMG 29417 / CECT 9101 / MAFF 303099) (Mesorhizobium loti (strain MAFF 303099)): glnE (Q985F6; by sequence model)
- Methylococcus capsulatus (strain ATCC 33009 / NCIMB 11132 / Bath): glnE (Q605D9; by sequence model)
- Mycobacterium avium (strain 104): glnE (A0QEW1; by sequence model)
- Mycobacterium bovis (strain ATCC BAA-935 / AF2122/97): glnE (P69941; by sequence model)
- Mycobacterium leprae (strain TN): glnE (Q9CBT4; by sequence model)
- Mycobacterium marinum (strain ATCC BAA-535 / M): glnE (B2HHM1; by sequence model)
- Mycobacterium tuberculosis (strain ATCC 25618 / H37Rv): glnE (P9WN27; by sequence model)
- Mycobacterium tuberculosis (strain CDC 1551 / Oshkosh): glnE (P9WN26; by sequence model)
- Mycobacterium ulcerans (strain Agy99): glnE (A0PNH1; by sequence model)
- Mycolicibacterium paratuberculosis (strain ATCC BAA-968 / K-10) (Mycobacterium paratuberculosis): glnE (Q73YJ1; by sequence model)
- Mycolicibacterium smegmatis (strain ATCC 700084 / mc(2)155) (Mycobacterium smegmatis): glnE (A0R082; by sequence model)
- Neisseria meningitidis serogroup A / serotype 4A (strain DSM 15465 / Z2491): glnE (Q9JX72; by sequence model)
- Neisseria meningitidis serogroup B (strain ATCC BAA-335 / MC58): glnE (Q9K1D5; by sequence model)
- Nitrosococcus oceani (strain ATCC 19707 / BCRC 17464 / JCM 30415 / NCIMB 11848 / C-107): glnE (Q3JES8; by sequence model)
- Nitrosomonas europaea (strain ATCC 19718 / CIP 103999 / KCTC 2705 / NBRC 14298): glnE (Q81ZZ7; by sequence model)
- Nitrosomonas eutropha (strain DSM 101675 / C91 / Nm57): glnE (Q0AGL4; by sequence model)
- Nocardia farcinica (strain IFM 10152): glnE (Q5YZ84; by sequence model)
- Pasteurella multocida (strain Pm70): glnE (Q9CNQ2; by sequence model)
- Pectobacterium atrosepticum (strain SCRI 1043 / ATCC BAA-672) (Erwinia carotovora subsp. atroseptica): glnE (Q6D163; by sequence model)
- Photobacterium profundum (strain SS9): glnE (Q6LUZ6; by sequence model)
- Photorhabdus laumondii subsp. laumondii (strain DSM 15139 / CIP 105565 / TT01) (Photorhabdus luminescens subsp. laumondii): glnE (Q7N0C2; by sequence model)
- Proteus mirabilis (strain HI4320): glnE (B4EW47; by sequence model)
- Pseudomonas aeruginosa (strain ATCC 15692 / DSM 22644 / CIP 104116 / JCM 14847 / LMG 12228 / 1C / PRS 101 / PAO1): glnE (Q9HUF4; by sequence model)
- Pseudomonas putida (strain ATCC 47054 / DSM 6125 / CFBP 8728 / NCIMB 11950 / KT2440): glnE (Q88QZ4; by sequence model)
- Pseudomonas syringae pv. tomato (strain ATCC BAA-871 / DC3000): glnE (Q87VD5; by sequence model)
- Psychromonas ingrahamii (strain DSM 17664 / CCUG 51855 / 37): glnE (A1SRE0; by sequence model)
- Ralstonia nicotianae (strain ATCC BAA-1114 / GMI1000) (Ralstonia solanacearum): glnE (Q8XW19; by sequence model)
- Rhizobium meliloti (strain 1021) (Ensifer meliloti) (Sinorhizobium meliloti): glnE (Q92R86; by sequence model)
- Rhodopseudomonas palustris (strain ATCC BAA-98 / CGA009): glnE (Q6N8H0; by sequence model)
- Rhodopseudomonas palustris (strain BisB5): glnE (Q139J0; by sequence model)
- Rhodopseudomonas palustris (strain HaA2): glnE (Q2IUH4; by sequence model)
- Rhodopseudomonas palustris (strain TIE-1): glnE (B3QBR5; by sequence model)
- Salmonella agona (strain SL483): glnE (B5F697; by sequence model)
- Salmonella arizonae (strain ATCC BAA-731 / CDC346-86 / RSK2980): glnE (A9MPW2; by sequence model)
- Salmonella choleraesuis (strain SC-B67): glnE (Q57JQ8; by sequence model)
- Salmonella dublin (strain CT_02021853): glnE (B5FHT6; by sequence model)
- Salmonella enteritidis PT4 (strain P125109): glnE (B5QZ37; by sequence model)
- Salmonella gallinarum (strain 287/91 / NCTC 13346): glnE (B5REF9; by sequence model)
- Salmonella heidelberg (strain SL476): glnE (B4TI52; by sequence model)
- Salmonella newport (strain SL254): glnE (B4T671; by sequence model)
- Salmonella paratyphi A (strain AKU_12601): glnE (B5BG12; by sequence model)
- Salmonella paratyphi A (strain ATCC 9150 / SARB42): glnE (Q5PC85; by sequence model)
- Salmonella paratyphi B (strain ATCC BAA-1250 / SPB7): glnE (A9N5X9; by sequence model)
- Salmonella paratyphi C (strain RKS4594): glnE (C0PYX4; by sequence model)
- Salmonella schwarzengrund (strain CVM19633): glnE (B4TVT5; by sequence model)
- Salmonella typhi: glnE (Q8Z3N1; by sequence model)
- Salmonella typhimurium (strain LT2 / SGSC1412 / ATCC 700720): glnE (Q8ZLY6; by sequence model)
- Serratia proteamaculans (strain 568): glnE (A8GJU4; by sequence model)
- Shewanella amazonensis (strain ATCC BAA-1098 / SB2B): glnE (A1S909; by sequence model)
- Shewanella frigidimarina (strain NCIMB 400): glnE (Q07Y17; by sequence model)
- Shewanella loihica (strain ATCC BAA-1088 / PV-4): glnE (A3QAK2; by sequence model)
- Shewanella oneidensis (strain ATCC 700550 / JCM 31522 / CIP 106686 / LMG 19005 / NCIMB 14063 / MR-1): glnE (Q8EAY1; by sequence model)
- Shewanella sediminis (strain HAW-EB3): glnE (A8G014; by sequence model)
- Shewanella woodyi (strain ATCC 51908 / MS32): glnE (B1KE36; by sequence model)
- Shigella boydii serotype 18 (strain CDC 3083-94 / BS512): glnE (B2U1F8; by sequence model)
- Shigella boydii serotype 4 (strain Sb227): glnE (Q31WY2; by sequence model)
- Shigella dysenteriae serotype 1 (strain Sd197): glnE (Q32BR1; by sequence model)
- Shigella flexneri: glnE (Q7UBI7; by sequence model)
- Shigella sonnei (strain Ss046): glnE (Q3YXI9; by sequence model)
- Stenotrophomonas maltophilia (strain K279a): glnE (B2FKU9; by sequence model)
- Stenotrophomonas maltophilia (strain R551-3): glnE (B4SHL3; by sequence model)
- Streptomyces avermitilis (strain ATCC 31267 / DSM 46492 / JCM 5070 / NBRC 14893 / NCIMB 12804 / NRRL 8165 / MA-4680): glnE (Q81ZW1; by sequence model)
- Streptomyces coelicolor (strain ATCC BAA-471 / A3(2) / M145): glnE (Q8CK02; by sequence model)
- Thioalkalivibrio sulfidiphilus (strain HL-EbGR7): glnE (B8GL43; by sequence model)
- Vibrio cholerae serotype O1 (strain ATCC 39315 / El Tor Inaba N16961): glnE (Q9KPD4; by sequence model)
- Vibrio parahaemolyticus serotype O3:K6 (strain RIMD 2210633): glnE (Q87SK0; by sequence model)
- Vibrio vulnificus (strain CMCP6): glnE (Q8DEH6; by sequence model)
- Vibrio vulnificus (strain YJ016): glnE (Q7MNY4; by sequence model)
- Xanthobacter versatilis: glnE (A7IL55; by sequence model)
- Xanthomonas campestris pv. campestris (strain 8004): glnE (Q4UZ80; by sequence model)
- Xanthomonas campestris pv. campestris (strain ATCC 33913 / DSM 3586 / NCPPB 528 / LMG 568 / P 25): glnE (Q8P4V7; by sequence model)
- Xanthomonas campestris pv. campestris (strain B100): glnE (B0RN79; by sequence model)
- Xanthomonas citri pv. citri (strain 306): glnE (Q8PPY3; by sequence model)
- Xanthomonas oryzae pv. oryzae (strain MAFF 311018): glnE (Q2NY41; by sequence model)
- Yersinia enterocolitica serotype O:8 / biotype 1B (strain NCTC 13174 / 8081): glnE (A1JQV7; by sequence model)
- Yersinia pestis: glnE (Q8ZI61; by sequence model)
- Yersinia pestis (strain Pestoides F): glnE (A4THT8; by sequence model)
- Yersinia pestis bv. Antiqua (strain Angola): glnE (A9R7D6; by sequence model)
- Yersinia pestis bv. Antiqua (strain Antiqua): glnE (Q1C373; by sequence model)
- Yersinia pestis bv. Antiqua (strain Nepal516): glnE (Q1CMD5; by sequence model)
- Yersinia pseudotuberculosis serotype I (strain IP32953): glnE (Q665V2; by sequence model)
- Yersinia pseudotuberculosis serotype IB (strain PB1/+): glnE (B2K2H5; by sequence model)
- Yersinia pseudotuberculosis serotype O:1b (strain IP 31758): glnE (A7FE78; by sequence model)
- Yersinia pseudotuberculosis serotype O:3 (strain YPIII): glnE (B1JM25; by sequence model)

Literature: PMID:4249662, PMID:14766310, PMID:4893578, PMID:20887734, PMID:4934180, PMID:15130478, PMID:9312015, PMID:4920873

Enzyme classification: EC 2.7.7.89, [glutamine synthetase]-adenylyl-L-tyrosine phosphorylase
Gene Ontology function: GO:0047388 [glutamine synthetase]-adenylyl-L-tyrosine phosphorylase activity
Cross-references: EcoCyc GSDEADENYLATION-RXN; MetaCyc GSDEADENYLATION-RXN; KEGG R03474
Comment: Both of the adenylylation and deadenylylation reactions of glutamine synthase require catalysis by a single but bifunctional adenylyltransferase/adenylyl-removing enzyme (ATase). The activities are situated on different domains
Rhea entry RHEA:43716.
